Insulin resistance
KEGG reference pathway map04931
Class: Human Diseases > Endocrine and metabolic disease

Insulin resistance is a condition where cells become resistant to the effects of insulin. It is often found in people with health disorders, including obesity, type 2 diabetes mellitus, non-alcoholic fatty liver disease, and cardiovascular diseases. In this diagram multiple mechanisms underlying insulin resistance are shown: (a) increased phosphorylation of IRS (insulin receptor substrate) protein through serine/threonine kinases, such as JNK1 and IKKB, and protein kinase C, (b) increased IRS-1 proteasome degradation via mTOR signaling pathway, (c) decreased activation of signaling molecules including PI3K and AKT, (d) increase in activity of phosphatases including PTPs, PTEN, and PP2A. Regulatory actions such as oxidative stress, mitochondrial dysfunction, accumulation of intracellular lipid derivatives (diacylglycrol and ceramides), and inflammation (via IL-6 and TNFA) contribute to these mechanisms. Consequently, insulin resistance causes reduced GLUT4 translocation, resulting in glucose takeup and glycogen synthesis in skeletal muscle as well as increased hepatic gluconeogenesis and decreased glycogen synthesis in liver. At the bottom of the diagram, interplay between O-GlcNAcylation and serine/threonine phosphorylation is shown. Studies suggested that elevated O-GlcNAc level was correlated to high glucose-induced insulin resistance. Donor UDP-GlcNAc is induced through hexosamine biosynthesis pathway and added to proteins by O-GlcNAc transferase. Elevation of O-GlcNAc modification alters phosphorylation and function of key insulin signaling proteins including IRS-1, PI3K, PDK1, Akt and other transcription factor and cofactors, resulting in the attenuation of insulin signaling cascade.

## Interactions and regulation
- Key: -> activation, -| inhibition, => induced expression, =| repressed expression, --- binding, -+- dissociation, ..> indirect effect, -/- lost interaction, ... state change.
- PTPN1/PTPN11/PTPRF -| INSR
- PTPN1/PTPN11/PTPRF -| IRS1 (dephosphorylation)
- INSR -> IRS1 (phosphorylation)
- IRS1 -> PIK3CA_B_D/PIK3R1_2_3
- PIK3CA_B_D/PIK3R1_2_3 -> PRKCZ
- INS -> RPS6KA (indirect effect)
- INS -> INSR
- RPS6KA -> PPP1C/PPP1R3 (phosphorylation)
- PPP1C/PPP1R3 -> GYS (dephosphorylation)
- GYS -> Starch
- PRKCB -| INSR (phosphorylation)
- MTOR -> RPS6KB (phosphorylation)
- RPS6KB -| IRS1 (phosphorylation)
- GSK3B -| GYS (phosphorylation)
- TRIB3 -| AKT
- Malonyl-CoA -| CPT1B
- N-Acylsphingosine -> PRKCQ/PRKCB/PRKCD; PPP2R4
- PRKCQ/PRKCB/PRKCD -| IRS1 (phosphorylation)
- PPP2R4 -| AKT (dephosphorylation)
- INS -> NR1H3/NR1H2; SREBP1 (indirect effect)
- INSR -> IRS2 (phosphorylation)
- IRS1 -> PIK3R1_2_3/PIK3CA_B_D
- IRS2 -> PIK3R1_2_3/PIK3CA_B_D
- NR1H3/NR1H2 -> SREBP1 (indirect effect)
- SREBP1 => ACACB; fas
- PPP1C/PPP1R3 -| PYG (dephosphorylation, indirect effect)
- PYG -> D-Glucose (indirect effect)
- D-Fructose ..> PPARGC1B
- D-Fructose -> MLX (indirect effect)
- PPARGC1B -> SREBP1; MLX
- MLX => ACACB
- D-Glucose ..> PPP2R4
- PPP2R4 -> MLX (dephosphorylation)
- PPARGC1A -> NR1C1
- NR1C1 -> TRIB3
- FOXO1 => pckA; G6PC
- G6PC -> D-Glucose (indirect effect)
- pckA -> D-Glucose (indirect effect)
- Malonyl-CoA -| CPT1A
- Diacylglycerol -> PRKCE; IKBKB
- PRKCE -> JNK
- PRKCE -| INSR (phosphorylation)
- JNK -| IRS2 (phosphorylation)
- INSR -> OGT (phosphorylation)
- IRS1 -> PIK3CA_B_D/PIK3R1_2_3 (phosphorylation)
- PIK3CA_B_D/PIK3R1_2_3 -> Phosphatidylinositol-3,4,5-trisphosphate
- Phosphatidylinositol-3,4,5-trisphosphate -> PDPK1
- PDPK1 -> AKT (phosphorylation)
- AKT -> NOS3 (phosphorylation)
- AKT -| GSK3B; FOXO1 (phosphorylation)
- NOS3 -> Nitric oxide
- GYS glycosylates OGT
- GYS -> (Gal)3 (GlcNAc)4 (Man)3
- OGT -| IRS1; PIK3CA_B_D/PIK3R1_2_3; PDPK1; AKT (glycosylation)
- OGT glycosylates NOS3, GSK3B, NR1H3/NR1H2 and MLX
- PTEN -| Phosphatidylinositol-3,4,5-trisphosphate (dephosphorylation)
- NCOAT -| OGT (indirect effect)
- IL6 -> STAT3 (indirect effect)
- STAT3 => SOCS3
- SOCS3 -| IRS1 (indirect effect)
- Nitric oxide -| IRS1
- TNF -> TNFRSF1A
- TNFRSF1A -> JNK; IKBKB; PP2C (indirect effect)
- IKBKB phosphorylates NFKBIA
- IKBKB -| IRS1 (phosphorylation)
- NFKBIA -+- NFKB1/RELA
- NFKB1/RELA -> NOS3 (indirect effect)
- NFKB1/RELA => IL6; TNF
- NOS3 -> Nitric oxide (indirect effect)
- JNK -| IRS1 (phosphorylation)
- PP2C -| PRKAA/PRKAB/PRKAG (dephosphorylation)
- PRKAA/PRKAB/PRKAG -| ACACB (phosphorylation)
- SOCS3 ..> SREBP1
- SOCS3 -| IRS1; IRS2
- SREBP1 -| IRS2 (indirect effect)
- IKBKB -| IRS2 (phosphorylation)
- OGT glycosylates CRTC2 and FOXO1
- CRTC2 -> CREB1/CREB3/CREB5
- CREB1/CREB3/CREB5 -> PPARGC1A (indirect effect)
- PPARGC1A -> OGT

## Orthologs on the map
- glycogen phosphorylase (PYG, glgP, K00688) [EC 2.4.1.1]: human PYGB, PYGL, PYGM; budding yeast GPH1; E. coli malP, glgP
- glycogen synthase (GYS, K00693) [EC 2.4.1.11]: human GYS1, GYS2; budding yeast GSY1, GSY2
- glutamine---fructose-6-phosphate transaminase (isomerizing) (glmS, GFPT, K00820) [EC 2.6.1.16]: human GFPT1, GFPT2; budding yeast GFA1, YMR084W; E. coli glmS
- phosphatidylinositol-4,5-bisphosphate 3-kinase catalytic subunit alpha/beta/delta (PIK3CA_B_D, K00922) [EC 2.7.1.153]: human PIK3CA, PIK3CB, PIK3CD, PIK3CG
- glucose-6-phosphatase (G6PC, K01084) [EC 3.1.3.9]: human G6PC1, G6PC2, G6PC3
- phosphatidylinositol-3,4,5-trisphosphate 3-phosphatase and dual-specificity protein phosphatase PTEN (PTEN, K01110) [EC 3.1.3.16, 3.1.3.48, 3.1.3.67]: human PTEN; budding yeast TEP1
- phosphoenolpyruvate carboxykinase (GTP) (pckA, PCK, K01596) [EC 4.1.1.32]: human PCK1, PCK2
- acetyl-CoA carboxylase / biotin carboxylase 2 (ACACB, K01946) [EC 6.4.1.2, 6.3.4.14, 2.1.3.15]: human ACACB
- nuclear factor NF-kappa-B p105 subunit (NFKB1, K02580): human NFKB1
- phosphoinositide-3-kinase regulatory subunit alpha/beta/delta (PIK3R1_2_3, K02649): human P3R3URF-PIK3R3, PIK3R5, PIK3R1, PIK3R2, PIK3R3
- glycogen synthase kinase 3 beta (GSK3B, K03083) [EC 2.7.11.26]: human GSK3B
- tumor necrosis factor superfamily, member 2 (TNF, TNFA, K03156): human TNF
- tumor necrosis factor receptor superfamily member 1A (TNFRSF1A, TNFR1, K03158): human TNFRSF1A
- ribosomal protein S6 kinase alpha-1/2/3/6 (RPS6KA, K04373) [EC 2.7.11.1]: human RPS6KA6, RPS6KA1, RPS6KA2, RPS6KA3
- mitogen-activated protein kinase 8/9/10 (c-Jun N-terminal kinase) (JNK, K04440) [EC 2.7.11.24]: human MAPK8, MAPK9, MAPK10
- RAC serine/threonine-protein kinase (AKT, K04456) [EC 2.7.11.1]: human AKT3, AKT1, AKT2
- insulin (INS, K04526): human INS
- insulin receptor (INSR, CD220, K04527) [EC 2.7.10.1]: human INSR
- ribosomal protein S6 kinase beta (RPS6KB, K04688) [EC 2.7.11.1]: human RPS6KB1, RPS6KB2
- signal transducer and activator of transcription 3 (STAT3, K04692): human STAT3
- suppressor of cytokine signaling 3 (SOCS3, CIS3, K04696): human SOCS3
- NF-kappa-B inhibitor alpha (NFKBIA, K04734): human NFKBIA
- transcription factor p65 (RELA, K04735): human RELA
- interleukin 6 (IL6, K05405): human IL6
- receptor-type tyrosine-protein phosphatase F (PTPRF, LAR, K05695) [EC 3.1.3.48]: human PTPRF
- tyrosine-protein phosphatase non-receptor type 1 (PTPN1, PTP1B, K05696) [EC 3.1.3.48]: human PTPN1
- cyclic AMP-responsive element-binding protein 1 (CREB1, K05870): human CREB1
- novel protein kinase C delta type (PRKCD, K06068) [EC 2.7.11.13]: human PRKCD, PRKCE, PRKCH, PRKCQ
- CD36 antigen (CD36, K06259): human CD36
- serine/threonine-protein phosphatase PP1 catalytic subunit (PPP1C, K06269) [EC 3.1.3.16]: human PPP1CA, PPP1CB, PPP1CC; budding yeast PPZ2, GLC7, PPZ1, PPQ1
- 3-phosphoinositide dependent protein kinase-1 (PDPK1, K06276) [EC 2.7.11.1]: human PDPK1; budding yeast PKH3, PKH1, PKH2
- insulin receptor substrate 2 (IRS2, K07187): human IRS2
- protein phosphatase 1 regulatory subunit 3A/B/C/D/E (PPP1R3, K07189): human PPP1R3A, PPP1R3C, PPP1R3D, PPP1R3B, PPP1R3E
- MFS transporter, SP family, solute carrier family 2 (facilitated glucose transporter), member 4 (SLC2A4, GLUT4, K07191): human SLC2A4
- sterol regulatory element-binding transcription factor 1 (SREBP1, SREBF1, K07197): human SREBF1
- 5'-AMP-activated protein kinase, catalytic alpha subunit (PRKAA, AMPK, K07198) [EC 2.7.11.31]: human PRKAA1, PRKAA2
- 5'-AMP-activated protein kinase, regulatory beta subunit (PRKAB, K07199): human PRKAB1, PRKAB2
- 5'-AMP-activated protein kinase, regulatory gamma subunit (PRKAG, K07200): human PRKAG2, PRKAG3, PRKAG1; budding yeast SNF4
- forkhead box protein O1 (FOXO1, K07201): human FOXO1
- alpha peroxisome proliferator-activated receptor gamma coactivator 1-alpha (PPARGC1A, PGC1A, K07202): human PPARGC1A
- serine/threonine-protein kinase mTOR (MTOR, FRAP, K07203) [EC 2.7.11.1]: human MTOR; budding yeast TOR1, TOR2
- inhibitor of nuclear factor kappa-B kinase subunit beta (IKBKB, IKKB, K07209) [EC 2.7.11.10]: human IKBKB
- tyrosine-protein phosphatase non-receptor type 11 (PTPN11, SHP2, K07293) [EC 3.1.3.48]: human PTPN11
- peroxisome proliferator-activated receptor alpha (NR1C1, PPARA, K07294): human PPARA
- MFS transporter, SP family, solute carrier family 2 (facilitated glucose transporter), member 1 (SLC2A1, GLUT1, K07299): human SLC2A1
- MFS transporter, SP family, solute carrier family 2 (facilitated glucose transporter), member 2 (SLC2A2, GLUT2, K07593): human SLC2A2
- liver X receptor beta (NR1H2, LXRB, K08535): human NR1H2
- liver X receptor alpha (NR1H3, LXRA, K08536): human NR1H3
- solute carrier family 27 (fatty acid transporter), member 1/4 (SLC27A1_4, FATP1_4, K08745) [EC 6.2.1.-]: human SLC27A4, SLC27A1; budding yeast FAT1
- solute carrier family 27 (fatty acid transporter), member 2 (SLC27A2, FACVL1, K08746) [EC 6.2.1.-, 6.2.1.3]: human SLC27A2
- solute carrier family 27 (fatty acid transporter), member 5 (SLC27A5, FATP5, K08748) [EC 6.2.1.7]: human SLC27A5
- solute carrier family 27 (fatty acid transporter), member 6 (SLC27A6, FATP6, K08749): human SLC27A6
- carnitine O-palmitoyltransferase 1, liver isoform (CPT1A, K08765) [EC 2.3.1.21]: human CPT1C, CPT1A, CPT1B
- solute carrier family 27 (fatty acid transporter), member 3 (SLC27A3, FATP3, K08772) [EC 6.2.1.-]: human SLC27A3
- cyclic AMP-responsive element-binding protein 5 (CREB5, CREBPA, K09047): human CREB5
- cyclic AMP-responsive element-binding protein 3 (CREB3, K09048): human CREB3, CREB3L4, CREB3L2, CREB3L3, CREB3L1
- MAX-like protein X (MLX, K09113): human MLXIP, MLXIPL, MLX
- protein O-GlcNAc transferase (OGT, K09667) [EC 2.4.1.255]: human OGT
- angiotensinogen (AGT, SERPINA8, K09821): human AGT
- fatty acid synthase, bacteria type (fas, K11533) [EC 2.3.1.-]
- nitric-oxide synthase, endothelial (NOS3, K13242) [EC 1.14.13.39]: human NOS3
- protein phosphatase 2C (PP2C, K14497) [EC 3.1.3.16]
- protein O-GlcNAcase / histone acetyltransferase (NCOAT, MGEA5, K15719) [EC 3.2.1.169, 2.3.1.48]: human OGA
- insulin receptor substrate 1 (IRS1, K16172): human IRS1
- CREB-regulated transcription coactivator 2 (CRTC2, TORC2, K16333): human CRTC2
- serine/threonine-protein phosphatase 2A activator (PPP2R4, PTPA, K17605): human PTPA; budding yeast RRD1, RRD2
- TBC1 domain family member 4 (TBC1D4, AS160, K17902): human TBC1D4
- peroxisome proliferator-activated receptor gamma coactivator 1-beta (PPARGC1B, PGC1B, K17962): human PPARGC1B
- novel protein kinase C epsilon type (PRKCE, K18050) [EC 2.7.11.13]: human PRKCE
- novel protein kinase C theta type (PRKCQ, K18052) [EC 2.7.11.13]: human PRKCQ
- atypical protein kinase C zeta type (PRKCZ, K18952) [EC 2.7.11.13]: human PRKCZ
- tribbles homolog 3 (TRIB3, K19518): human TRIB3
- carnitine O-palmitoyltransferase 1, muscle isoform (CPT1B, K19523) [EC 2.3.1.21]: human CPT1B
- classical protein kinase C beta type (PRKCB, K19662) [EC 2.7.11.13]: human PRKCB

## Compounds
- Pyruvate (C00022)
- Acetyl-CoA (C00024)
- D-Glucose (C00031)
- UDP-N-acetyl-alpha-D-glucosamine (C00043)
- Malonyl-CoA (C00083)
- D-Fructose 6-phosphate (C00085)
- D-Glucose 6-phosphate (C00092)
- D-Fructose (C00095)
- Fatty acid (C00162)
- Diacylglycerol (C00165)
- N-Acylsphingosine (C00195)
- D-Glucosamine 6-phosphate (C00352)
- Starch (C00369)
- Triacylglycerol (C00422)
- Nitric oxide (C00533)
- O-Acetylcarnitine (C02571)
- Long-chain acyl-CoA (C02843)
- Phosphatidylinositol-3,4,5-trisphosphate (C05981)
- alpha-D-Glucosamine 1-phosphate (C06156)
- (Gal)3 (GlcNAc)4 (Man)3 (G00369)

## Network elements (human)
- INS-AKT signaling pathway (N01708)

## Related pathways
- Glycolysis / Gluconeogenesis (map00010)
- Fatty acid biosynthesis (map00061)
- Other types of O-glycan biosynthesis (map00514)
- Amino sugar and nucleotide sugar metabolism (map00520)
- mTOR signaling pathway (map04150)
- PI3K-Akt signaling pathway (map04151)
- TNF signaling pathway (map04668)
- Insulin signaling pathway (map04910)

## References
- Martins AR et al. Mechanisms underlying skeletal muscle insulin resistance induced by fatty acids: importance of the mitochondrial function. Lipids Health Dis 11:30 (2012) doi:10.1186/1476-511X-11-30
- Bouzakri K et al. Reduced activation of phosphatidylinositol-3 kinase and increased serine 636 phosphorylation of insulin receptor substrate-1 in primary culture of skeletal muscle cells from patients with type 2 diabetes. Diabetes 52:1319-25 (2003) doi:10.2337/diabetes.52.6.1319
- Choi K and Kim YB. Molecular mechanism of insulin resistance in obesity and type 2 diabetes. Korean J Intern Med 25:119-29 (2010) doi:10.3904/kjim.2010.25.2.119
- Ahmad F and Goldstein BJ. Increased abundance of specific skeletal muscle protein-tyrosine phosphatases in a genetic model of insulin-resistant obesity and diabetes mellitus. Metabolism 44:1175-84 (1995) PMID:7666792
- George S et al. A family with severe insulin resistance and diabetes due to a mutation in AKT2. Science 304:1325-8 (2004) doi:10.1126/science.1096706
- Snel M et al. Ectopic fat and insulin resistance: pathophysiology and effect of diet and lifestyle interventions. Int J Endocrinol 2012:983814 (2012) doi:10.1155/2012/983814
- Morino K et al. Molecular mechanisms of insulin resistance in humans and their potential links with mitochondrial dysfunction. Diabetes 55 Suppl 2:S9-S15 (2006) doi:10.2337/db06-S002
- Plomgaard P et al. Tumor necrosis factor-alpha induces skeletal muscle insulin resistance in healthy human subjects via inhibition of Akt substrate 160 phosphorylation. Diabetes 54:2939-45 (2005) doi:10.2337/diabetes.54.10.2939
- Kim JA et al. Role of mitochondrial dysfunction in insulin resistance. Circ Res 102:401-14 (2008) doi:10.1161/CIRCRESAHA.107.165472
- Steinberg GR et al. Tumor necrosis factor alpha-induced skeletal muscle insulin resistance involves suppression of AMP-kinase signaling. Cell Metab 4:465-74 (2006) doi:10.1016/j.cmet.2006.11.005
- Ruderman NB et al. Malonyl-CoA, fuel sensing, and insulin resistance. Am J Physiol 276:E1-E18 (1999) PMID:9886945
- Saha AK et al. Lipid abnormalities in tissues of the KKAy mouse: effects of pioglitazone on malonyl-CoA and diacylglycerol. Am J Physiol 267:E95-101 (1994) PMID:8048519
- Blachnio-Zabielska AU et al. Sphingolipid content of human adipose tissue: relationship to adiponectin and insulin resistance. Obesity (Silver Spring) 20:2341-7 (2012) doi:10.1038/oby.2012.126
- Larter CZ and Farrell GC. Insulin resistance, adiponectin, cytokines in NASH: Which is the best target to treat? J Hepatol 44:253-61 (2006) doi:10.1016/j.jhep.2005.11.030
- Koo SH et al. PGC-1 promotes insulin resistance in liver through PPAR-alpha-dependent induction of TRB-3. Nat Med 10:530-4 (2004) doi:10.1038/nm1044
- Slawson C et al. O-GlcNAc signaling: a metabolic link between diabetes and cancer? Trends Biochem Sci 35:547-55 (2010) doi:10.1016/j.tibs.2010.04.005
- Ruan HB et al. Cracking the O-GlcNAc code in metabolism. Trends Endocrinol Metab 24:301-9 (2013) doi:10.1016/j.tem.2013.02.002
- Muoio DM and Newgard CB. Obesity-related derangements in metabolic regulation. Annu Rev Biochem 75:367-401 (2006) doi:10.1146/annurev.biochem.75.103004.142512
- Itani SI et al. Involvement of protein kinase C in human skeletal muscle insulin resistance and obesity. Diabetes 49:1353-8 (2000) doi:10.2337/diabetes.49.8.1353
- PubMed ids linked to this entry: 10923637, 12765939, 15107844, 15166380, 16186396, 16364488, 16756496, 17130651, 17141630, 18309108, 20466550, 20526383, 22360800, 22675355, 22677645, 23647930, 7666792, 8048519, 9886945
